dl-Camphor and ethanol
KEGG drug D06620

Properties
- Component: dl-Camphor, Ethanol or Methylated alcohol

Efficacy
- Analgesic, Anti-inflammatory, Antipruritic

Classification
- Therapeutic category of drugs in Japan > 2  Agents affecting individual organs > 26  Epidermides > 264  Analgesics, anti-itchings, astringents, anti-inflammatory agents > 2645  Peppermint rubber and camphor peppermint

Comment
- Therapeutic category: 2645
- Product: D06620<JP>

Cross-references
- PubChem: 47208271
